IclR regulon
Escherichia coli str. K-12 substr. MG1655, RegPrecise 3

Biological process: Glyoxylate bypass
Effector: Pyruvate; Glyoxylate
Regulator family: IclR
Regulator locus tag: b4018
Regulog: IclR - Enterobacteriales
Regulator type: Transcription factor
Regulation mode: repressor
Size: 3 genes in 1 operons
Method: comparative genomics reconstruction; positions are relative to the first gene's start codon

Regulated operons:
- aceB-aceA-aceK. Site: AAAATGGAAATTGTTTTTGATTTT at -125 (score 8.3). Genes: aceB (b4014): malate synthase A; aceA (b4015): isocitrate lyase; aceK (b4016): bifunctional isocitrate dehydrogenase kinase/phosphatase protein.
